Organism: Aliivibrio fischeri (strain ATCC 700601 / ES114) (Vibrio fischeri)

Sub-pathway: N-formimidoyl-L-glutamate from L-histidine
Step 1 of 3: Histidine ammonia-lyase, gene hutH (VF_A0450), UniProt Q5E0C6, EC 4.3.1.3
  L-histidine = trans-urocanate + NH4(+) [RHEA:21232]
  Location: Cytoplasm
  Evidence for the pathway: by sequence model
Step 3 of 3: Imidazolonepropionase, gene hutI (VF_A0453), UniProt Q5E0C3, EC 3.5.2.7
  4-imidazolone-5-propanoate + H2O = N-formimidoyl-L-glutamate [RHEA:23660]
  Cofactors: Zn(2+), Fe(3+)
  Location: Cytoplasm
  Function: Catalyzes the hydrolytic cleavage of the carbon-nitrogen bond in imidazolone-5-propanoate to yield N-formimidoyl-L-glutamate. It is the third step in the universal histidine degradation pathway.
  Evidence for the pathway: by sequence model

Sub-pathway: L-glutamate from N-formimidoyl-L-glutamate (hydrolase route)
Step 1 of 1: Formimidoylglutamase, gene hutG (VF_A0452), UniProt Q5E0C4, EC 3.5.3.8
  N-formimidoyl-L-glutamate + H2O = formamide + L-glutamate [RHEA:22492]
  Cofactors: Mn(2+)
  Evidence for the pathway: by sequence model

Pathway: L-histidine degradation into L-glutamate (amino-acid degradation) in Aliivibrio fischeri (strain ATCC 700601 / ES114) (Vibrio fischeri).
